Pathway figure: Hypothetical model of immune modulation exerted by thermal water inhalation in elderly and young cURTI patients
Paper: Effects of thermal water inhalation in chronic upper respiratory tract infections in elderly and young patients. Thea Magrone, et al. Immun Ageing. 2016;13:18. PMC4857412, Fig. 9
Text mining of the figure suggests these Homo sapiens genes: IL10, IL21, IL17A

Caption: Hypothetical model of immune modulation exerted by thermal water inhalation in elderly and young cURTI patients. The key result is represented by the increased levels of IL-21 which may lead to an augmented secretion of IL-17. Subsequent recruitment of neutrophils may also restore reduced serum levels of pro-inflammatory cytokines in patients. Consistent levels of IL-10, mainly produced by T regulatory cells, may restrain the potential induction of an exaggerated inflammatory pathway
